Organism: Mus musculus
Source: miRTarBase
Content: experimentally tested microRNA to target interactions; genes are those of the organism named

Weak evidence from HITS-CLIP聽, PMID 24038734 (1):
Slc35e2

microRNA: hsa-miR-7106-5p
